# Glycosyltransferases
KEGG BRITE hierarchy ko01003

N-Glycan biosynthesis:
Dol-linked oligosaccharide
  K01001 ALG7, DPAGT1, aglH; UDP-N-acetylglucosamine--dolichyl-phosphate N-acetylglucosaminephosphotransferase [EC:2.7.8.15]
  K07432 ALG13; beta-1,4-N-acetylglucosaminyltransferase [EC:2.4.1.141]
  K07441 ALG14; beta-1,4-N-acetylglucosaminyltransferase [EC:2.4.1.141]
  K03842 ALG1; beta-1,4-mannosyltransferase [EC:2.4.1.142]
  K03843 ALG2; alpha-1,3/alpha-1,6-mannosyltransferase [EC:2.4.1.132 2.4.1.257]
  K03844 ALG11; alpha-1,2-mannosyltransferase [EC:2.4.1.131]
  K03845 ALG3; alpha-1,3-mannosyltransferase [EC:2.4.1.258]
  K03847 ALG12; alpha-1,6-mannosyltransferase [EC:2.4.1.260]
  K03846 ALG9; alpha-1,2-mannosyltransferase [EC:2.4.1.259 2.4.1.261]
  K00729 ALG5; dolichyl-phosphate beta-glucosyltransferase [EC:2.4.1.117]
  K03848 ALG6; alpha-1,3-glucosyltransferase [EC:2.4.1.267]
  K03849 ALG8; alpha-1,3-glucosyltransferase [EC:2.4.1.265]
  K03850 ALG10; alpha-1,2-glucosyltransferase [EC:2.4.1.256]
  K29124 agl24; beta-1,4-N-acetylglucosaminyltransferase [EC:2.4.1.141]
  K21304 aglK; UDP-N-acetylglucosamine---dolichyl-phosphate N-acetylglucosaminyltransferase [EC:2.4.1.153]
  K21305 aglC; dolichyl N-acetyl-alpha-D-glucosaminyl phosphate 3-beta-D-2,3-diacetamido-2,3-dideoxy-beta-D-glucuronosyltransferase [EC:2.4.1.335]
  K23684 aglJ, agl28; dolichol-phosphate hexosyltransferase [EC:2.4.1.-]
  K22844 aglG; glucosyl-dolichyl phosphate glucuronosyltransferase [EC:2.4.1.356]
  K23685 aglI; glycosyltransferase AglI [EC:2.4.1.-]
  K23686 aglE; glycosyltransferase AglE [EC:2.4.1.-]
  K23683 aglD; glycosyltransferase AglD [EC:2.4.1.-]
N-linked oligosaccharide
  K07151 STT3; dolichyl-diphosphooligosaccharide---protein glycosyltransferase [EC:2.4.99.18]
  K21306 aglB; dolichyl-phosphooligosaccharide-protein glycotransferase [EC:2.4.99.21]
  K23252 aglS; dolichol phosphate-mannose mannosyltransferase [EC:2.4.1.-]
Dol-P-Man biosyntheisis
  K00721 DPM1; dolichol-phosphate mannosyltransferase [EC:2.4.1.83]

O-Glycan biosynthesis:
Mucin-type
  K00710 GALNT; polypeptide N-acetylgalactosaminyltransferase [EC:2.4.1.41]
O-linked GlcNAc type
  K09667 OGT; protein O-GlcNAc transferase [EC:2.4.1.255]
  K18134 EOGT; EGF domain-specific O-GlcNAc transferase [EC:2.4.1.255]
  K13666 OGNT; UDP-GlcNAc:polypeptide alpha-N-acetylglucosaminyltransferase [EC:2.4.1.-]
  K12244 GNT1; [Skp1-protein]-hydroxyproline N-acetylglucosaminyltransferase [EC:2.4.1.229]
Glycosaminoglycan
  K00771 XYLT; protein xylosyltransferase [EC:2.4.2.26]
O-linked Man type
  K00728 POMT, pmt; dolichyl-phosphate-mannose-protein mannosyltransferase [EC:2.4.1.109]
  K27244 TMEM260; dolichyl-phosphate-mannose-protein mannosyltransferase [EC:2.4.1.109]
  K23424 TMTC; protein O-mannosyl-transferase [EC:2.4.1.-]
O-linked Fuc type
  K03691 POFUT1_2; peptide-O-fucosyltransferase [EC:2.4.1.221]
  K09669 FUT10, POFUT3; peptide-O-fucosyltransferase [EC:2.4.1.221]
  K11257 FUT11, POFUT4; peptide-O-fucosyltransferase [EC:2.4.1.221]
O-linked Glc type
  K13667 POGLUT1, RUMI, KTELC1; EGF-domain serine glucosyl/xylosyltransferase [EC:2.4.1.376 2.4.2.63]
O-linked Gal type
  K11703 GLT25D; collagen beta-1,O-galactosyltransferase [EC:2.4.1.50]
  K13646 PLOD3; lysyl hydroxylase/galactosyltransferase/glucosyltransferase [EC:1.14.11.4 2.4.1.50 2.4.1.66]
  K20781 SGT1; peptidyl serine alpha-galactosyltransferase [EC:2.4.1.-]
  K20843 GALT2S; hydroxyproline O-galactosyltransferase 2/3/4/5/6 [EC:2.4.1.-]
  K20854 HPGT, B3GALT9_10_11; hydroxyproline O-galactosyltransferase HPGT [EC:2.4.1.-]
O-linked Ara type
  K20782 HPAT; hydroxyproline O-arabinosyltransferase [EC:2.4.2.58]

GPI-anchor biosynthesis:
Core oligosaccharide
  K03857 PIGA, GPI3; phosphatidylinositol N-acetylglucosaminyltransferase subunit A [EC:2.4.1.198]
  K05284 PIGM; GPI mannosyltransferase 1 subunit M [EC:2.4.1.-]
  K07542 PIGV; GPI mannosyltransferase 2 [EC:2.4.1.-]
  K05286 PIGB; GPI mannosyltransferase 3 [EC:2.4.1.-]
  K08098 PIGZ, SMP3; GPI mannosyltransferase 4 [EC:2.4.1.-]
Phosphatidylinositol mannoside
  K08256 pimA; phosphatidyl-myo-inositol alpha-mannosyltransferase [EC:2.4.1.345]
  K13668 pimB; phosphatidyl-myo-inositol dimannoside synthase [EC:2.4.1.346]
  K14335 pimC; alpha-1,6-mannosyltransferase [EC:2.4.1.-]
  K13669 pimE; alpha-1,2-mannosyltransferase [EC:2.4.1.-]
Lipophosphoglycan
  K13672 LPG1; galactofuranosyltransferase [EC:2.4.1.-]
  K13673 SCG; phosphoglycan beta-1,3-galactosyltransferase [EC:2.4.1.-]
  K13674 SCA; phosphoglycan alpha-1,2-arabinopyranosyltransferase [EC:2.4.2.-]

Glycolipid biosynthesis:
Glycosphingolipid
  K00720 UGCG; ceramide glucosyltransferase [EC:2.4.1.80]
  K04628 CGT, UGT8; ceramide galactosyltransferase [EC:2.4.1.47]
  K09905 B4GALT5; beta-1,4-galactosyltransferase 5 [EC:2.4.1.274 2.4.1.-]
  K07553 B4GALT6; beta-1,4-galactosyltransferase 6 [EC:2.4.1.274]
Glycoglycerolipid
  K03715 MGD; 1,2-diacylglycerol 3-beta-galactosyltransferase [EC:2.4.1.46]
  K19002 mgs, bgsB; 1,2-diacylglycerol 3-alpha-glucosyltransferase [EC:2.4.1.337]
  K27597 K27597; 1,2-diacylglycerol 3-alpha-glucosyltransferase/glucuronosyltransferase [EC:2.4.1.337 2.4.1.-]
  K19003 mgdA; 1,2-diacylglycerol 3-beta-glucosyltransferase [EC:2.4.1.336]
  K03429 ugtP; processive 1,2-diacylglycerol beta-glucosyltransferase [EC:2.4.1.315]
  K19004 K19004; processive 1,2-diacylglycerol beta-glycosyltransferase [EC:2.4.1.315 2.4.1.-]
  K06119 SQD2; sulfoquinovosyltransferase [EC:2.4.1.-]

Glycan extension:
Type 1 chain
  K07819 B3GALT1; beta-1,3-galactosyltransferase 1 [EC:2.4.1.86]
  K07820 B3GALT2; beta-1,3-galactosyltransferase 2 [EC:2.4.1.86]
  K03877 B3GALT5; beta-1,3-galactosyltransferase 5 [EC:2.4.1.-]
Type 2 chain/Poly-N-acetyllactosamine
  K07966 B4GALT1; beta-1,4-galactosyltransferase 1 [EC:2.4.1.22 2.4.1.90 2.4.1.38 2.4.1.-]
  K07967 B4GALT2; beta-1,4-galactosyltransferase 2 [EC:2.4.1.22 2.4.1.90 2.4.1.38 2.4.1.-]
  K07968 B4GALT3; beta-1,4-galactosyltransferase 3 [EC:2.4.1.90 2.4.1.38 2.4.1.-]
  K07969 B4GALT4; beta-1,4-galactosyltransferase 4 [EC:2.4.1.90 2.4.1.275 2.4.1.-]
  K09905 B4GALT5; beta-1,4-galactosyltransferase 5 [EC:2.4.1.274 2.4.1.-]
  K00741 B3GNT2; N-acetyllactosaminide beta-1,3-N-acetylglucosaminyltransferase [EC:2.4.1.149]
  K07970 B3GNT3; beta-1,3-N-acetylglucosaminyltransferase 3 [EC:2.4.1.146 2.4.1.149]
  K07971 B3GNT4; beta-1,3-N-acetylglucosaminyltransferase 4 [EC:2.4.1.149]
  K03766 B3GNT5; beta-1,3-N-acetylglucosaminyltransferase 5 [EC:2.4.1.206]
  K00739 B3GNT6; acetylgalactosaminyl-O-glycosyl-glycoprotein beta-1,3-N-acetylglucosaminyltransferase [EC:2.4.1.147]
  K09664 B3GNT7; beta-1,3-N-acetylglucosaminyltransferase 7 [EC:2.4.1.-]
  K09665 B3GNT8; beta-1,3-N-acetylglucosaminyltransferase 8 [EC:2.4.1.-]
  K18705 B3GNT9; beta-1,3-N-acetylglucosaminyltransferase 9 [EC:2.4.1.-]
Type 3 chain
  K00731 C1GALT1; glycoprotein-N-acetylgalactosamine 3-beta-galactosyltransferase [EC:2.4.1.122]
  K09653 C1GALT2, C1GALT1C1; C1GALT1-specific chaperone 1
I antigen
  K00742 GCNT2; N-acetyllactosaminide beta-1,6-N-acetylglucosaminyltransferase [EC:2.4.1.150]
ABO blood group
  K00718 FUT1_2; galactoside 2-L-fucosyltransferase 1/2 [EC:2.4.1.69]
  K00709 ABO; histo-blood group ABO system transferase [EC:2.4.1.40 2.4.1.37]
  K00743 GGTA1; N-acetyllactosaminide 3-alpha-galactosyltransferase [EC:2.4.1.87]
  K20736 A3GALT2; alpha-1,3-galactosyltransferase 2 [EC:2.4.1.87]
  K20886 GLT6D1; glycosyltransferase 6 domain-containing protein 1 [EC:2.4.1.-]
Lewis blood group
  K00716 FUT3; galactoside 3(4)-fucosyltransferase 3 [EC:2.4.1.65]
  K07632 FUT4; galactoside alpha-1,3-fucosyltransferase 4 [EC:2.4.1.-]
  K07633 FUT5; galactoside alpha-1,3-fucosyltransferase 5 [EC:2.4.1.65]
  K07634 FUT6; galactoside alpha-1,3-fucosyltransferase 6 [EC:2.4.1.65]
  K07635 FUT7; galactoside alpha-1,3-fucosyltransferase 7 [EC:2.4.1.-]
  K03663 FUT9; 4-galactosyl-N-acetylglucosaminide 3-alpha-L-fucosyltransferase [EC:2.4.1.152]
  K20151 fucT; alpha(1,3/1,4) fucosyltransferase [EC:2.4.1.65 2.4.1.152]
P blood group
  K01988 A4GALT; lactosylceramide 4-alpha-galactosyltransferase [EC:2.4.1.228]
GLOB blood group
  K00719 B3GALNT1, B3GALT3; galactosylgalactosylglucosylceramide beta-D-acetylgalactosaminyltransferase [EC:2.4.1.79]
Sid blood group
  K09655 B4GALNT2; beta-1,4-N-acetylgalactosaminyltransferase 2 [EC:2.4.1.165]
FORS blood group (Forssman antigen)
  K00722 GBGT1; globoside alpha-N-acetylgalactosaminyltransferase [EC:2.4.1.88]
N-Glycan
  K00726 MGAT1; alpha-1,3-mannosyl-glycoprotein beta-1,2-N-acetylglucosaminyltransferase [EC:2.4.1.101]
  K00736 MGAT2; alpha-1,6-mannosyl-glycoprotein beta-1,2-N-acetylglucosaminyltransferase [EC:2.4.1.143]
  K00737 MGAT3; beta-1,4-mannosyl-glycoprotein beta-1,4-N-acetylglucosaminyltransferase [EC:2.4.1.144]
  K00738 MGAT4A_B; alpha-1,3-mannosylglycoprotein beta-1,4-N-acetylglucosaminyltransferase A/B [EC:2.4.1.145]
  K13748 MGAT4C; alpha-1,3-mannosylglycoprotein beta-1,4-N-acetylglucosaminyltransferase C [EC:2.4.1.201 2.4.1.145]
  K00744 MGAT5; alpha-1,3(6)-mannosylglycoprotein beta-1,6-N-acetyl-glucosaminyltransferase [EC:2.4.1.155]
  K03714 XYLT; glycoprotein 2-beta-D-xylosyltransferase [EC:2.4.2.38]
  K00717 FUT8; glycoprotein 6-alpha-L-fucosyltransferase [EC:2.4.1.68]
  K00753 E2.4.1.214; glycoprotein 3-alpha-L-fucosyltransferase [EC:2.4.1.214]
  K14412 FUT13, FucTC; alpha-1,4-fucosyltransferase [EC:2.4.1.65]
  K14413 GALT1; beta-1,3-galactosyltransferase [EC:2.4.1.-]
  K14434 GALT-1; alpha 1,6-fucoside beta 1,4-galactosyltransferase [EC:2.4.1.-]
O-Glycan
  K00727 GCNT1; beta-1,3-galactosyl-O-glycosyl-glycoprotein beta-1,6-N-acetylglucosaminyltransferase [EC:2.4.1.102]
  K09662 GCNT3; N-acetylglucosaminyltransferase 3, mucin type [EC:2.4.1.-]
  K09663 GCNT4; beta-1,6-N-acetylglucosaminyltransferase 4 [EC:2.4.1.-]
  K08251 A4GNT; alpha 1,4-N-acetylglucosaminyltransferase [EC:2.4.1.-]
  K00733 B4GALT7; xylosylprotein 4-beta-galactosyltransferase [EC:2.4.1.133]
  K00734 B3GALT6; galactosylxylosylprotein 3-beta-galactosyltransferase [EC:2.4.1.134]
  K00735 B3GAT1; galactosylgalactosylxylosylprotein 3-beta-glucuronosyltransferase 1 [EC:2.4.1.135]
  K10157 B3GAT2; galactosylgalactosylxylosylprotein 3-beta-glucuronosyltransferase 2 [EC:2.4.1.135]
  K10158 B3GAT3; galactosylgalactosylxylosylprotein 3-beta-glucuronosyltransferase 3 [EC:2.4.1.135]
  K10812 GlcAT-S; beta-1,3-glucuronyltransferase S [EC:2.4.1.135 2.4.1.-]
  K23840 GlcAT-P; beta-1,3-glucuronyltransferase P [EC:2.4.1.135 2.4.1.-]
  K00746 CSGALNACT1_2; chondroitin sulfate N-acetylgalactosaminyltransferase 1/2 [EC:2.4.1.174 2.4.1.175]
  K13499 CHSY; chondroitin sulfate synthase [EC:2.4.1.175 2.4.1.226]
  K00747 CHPF; chondroitin polymerizing factor [EC:2.4.1.175 2.4.1.226]
  K03419 CHPF2; chondroitin polymerizing factor 2 [EC:2.4.1.226]
  K13500 fcbD; chondroitin synthase [EC:2.4.1.175 2.4.1.226]
  K02366 EXT1; glucuronyl/N-acetylglucosaminyl transferase EXT1 [EC:2.4.1.224 2.4.1.225]
  K02367 EXT2; glucuronyl/N-acetylglucosaminyl transferase EXT2 [EC:2.4.1.224 2.4.1.225]
  K02368 EXTL1; alpha-1,4-N-acetylglucosaminyltransferase EXTL1 [EC:2.4.1.224]
  K02369 EXTL2; alpha-1,4-N-acetylglucosaminyltransferase EXTL2 [EC:2.4.1.223]
  K02370 EXTL3; alpha-1,4-N-acetylglucosaminyltransferase EXTL3 [EC:2.4.1.223 2.4.1.224]
  K09666 POMGNT1; beta-1,2-N-acetylglucosaminyltransferase [EC:2.4.1.-]
  K18207 POMGNT2, GTDC2; protein O-mannose beta-1,4-N-acetylglucosaminyltransferase [EC:2.4.1.312]
  K19872 FKTN; fukutin [EC:2.7.8.-]
  K19873 FKRP; fukutin-related protein [EC:2.7.8.-]
  K21052 TMEM5, RXYLT1; alpha-dystroglycan beta1,4-xylosyltransferase [EC:2.4.2.61]
  K21032 B4GAT1; beta-1,4-glucuronyltransferase 1 [EC:2.4.1.-]
  K09668 LARGE; glycosyltransferase-like protein LARGE [EC:2.4.2.- 2.4.1.-]
  K00752 hasA; hyaluronan synthase [EC:2.4.1.212]
  K05948 FNG; fringe [EC:2.4.1.222]
  K13675 B3GALTL; UDP-glucose:O-linked fucose beta-1,3-glucosyltransferase [EC:2.4.1.-]
  K13676 GXYLT; UDP-D-xylose:beta-D-glucoside alpha-1,3-D-xylosyltransferase [EC:2.4.2.42]
  K23800 XXYLT1; xylosyl alpha-1,3-xylosyltransferase [EC:2.4.2.62]
  K18706 XPT1; 3-O-alpha-D-mannopyranosyl-alpha-D-mannopyranose xylosylphosphotransferase [EC:2.7.8.32]
  K20783 RRA; arabinosyltransferase [EC:2.4.2.-]
  K20784 XEG113; arabinosyltransferase [EC:2.4.2.-]
Glycolipid
  K12583 mgtA; phosphatidylinositol alpha 1,6-mannosyltransferase [EC:2.4.1.-]
  K00715 B3GALT4; ganglioside galactosyltransferase [EC:2.4.1.62]
  K00725 B4GALNT1, GALGT; (N-Acetylneuraminyl)-galactosylglucosylceramide N-acetylgalactosaminyltransferase [EC:2.4.1.92]
  K13677 dgs, bgsA; 1,2-diacylglycerol-3-alpha-glucose alpha-1,2-glucosyltransferase [EC:2.4.1.208]
  K13678 cpoA; 1,2-diacylglycerol-3-alpha-glucose alpha-1,2-galactosyltransferase [EC:2.4.1.-]
  K09480 DGD; digalactosyldiacylglycerol synthase [EC:2.4.1.241]
  K21362 SFR2; galactolipid galactosyltransferase [EC:2.4.1.184]
  K03429 ugtP; processive 1,2-diacylglycerol beta-glucosyltransferase [EC:2.4.1.315]
  K19004 K19004; processive 1,2-diacylglycerol beta-glycosyltransferase [EC:2.4.1.315 2.4.1.-]
  K02359 EGH; beta-1,4-mannosyltransferase [EC:2.4.1.-]
  K02175 BRN; beta-1,3-galactosyltransferase / beta-1,3-N-acetylglucosaminyltransferase [EC:2.4.1.62 2.4.1.-]
  K07968 B4GALT3; beta-1,4-galactosyltransferase 3 [EC:2.4.1.90 2.4.1.38 2.4.1.-]
Yeast mannan chain
  K05538 MNN1; alpha 1,3-mannosyltransferase [EC:2.4.1.-]
  K05535 MNN2; alpha 1,2-mannosyltransferase [EC:2.4.1.-]
  K05536 MNN5; alpha 1,2-mannosyltransferase [EC:2.4.1.-]
  K10968 MNT2; alpha 1,3-mannosyltransferase [EC:2.4.1.-]
  K10969 MNT3; alpha 1,3-mannosyltransferase [EC:2.4.1.-]
  K05529 MNN9; mannan polymerase complexes MNN9 subunit [EC:2.4.1.232]
  K10970 MNN25; alpha 1,2-mannosyltransferase [EC:2.4.1.-]
  K05528 OCH1; alpha 1,6-mannosyltransferase [EC:2.4.1.232]
  K10967 KTR1_3; alpha 1,2-mannosyltransferase [EC:2.4.1.-]
  K03854 KTR; mannosyltransferase [EC:2.4.1.-]
  K05537 KTR6; mannosylphosphate transferase [EC:2.7.8.-]
Wide specificity
  K09654 B3GALNT2; beta-1,3-N-acetylgalactosaminyltransferase 2 [EC:2.4.1.313]
  K09656 B4GALNT3; beta-1,4-N-acetylgalactosaminyltransferase 3 [EC:2.4.1.244]
  K09657 B4GALNT4; beta-1,4-N-acetylgalactosaminyltransferase 4 [EC:2.4.1.244]
  K10971 GMA12; alpha 1,2-galactosyltransferase [EC:2.4.1.-]
  K09661 MGAT5B; mannosyl alpha-1,6-glycoprotein beta-1,6-N-acetyl-glucosaminyltransferase, isozyme B [EC:2.4.1.-]
Others
  K12245 PGTA; bifunctional glycosyltransferase PgtA [EC:2.4.1.- 2.4.1.69]

Terminal extension:
Sialyltransferase
  K00780 ST3GAL1; beta-galactoside alpha-2,3-sialyltransferase (sialyltransferase 4A) [EC:2.4.3.2 2.4.3.4]
  K03368 ST3GAL2; beta-galactoside alpha-2,3-sialyltransferase (sialyltransferase 4B) [EC:2.4.3.2 2.4.3.4]
  K00781 ST3GAL3; N-acetyllactosaminide alpha-2,3-sialyltransferase (sialyltransferase 6) [EC:2.4.3.6]
  K03494 ST3GAL4; beta-galactoside alpha-2,3-sialyltransferase (sialyltransferase 4C) [EC:2.4.3.2 2.4.3.4 2.4.3.6]
  K03370 ST3GAL5; lactosylceramide alpha-2,3-sialyltransferase (sialyltransferase 9) [EC:2.4.3.9]
  K03792 ST3GAL6; N-acetyllactosaminide alpha-2,3-sialyltransferase (sialyltransferase 10) [EC:2.4.3.6]
  K00778 ST6GAL1; beta-galactoside alpha-2,6-sialyltransferase (sialyltransferase 1) [EC:2.4.3.1]
  K00779 ST6GAL2; beta-galactoside alpha-2,6-sialyltransferase (sialyltransferase 2) [EC:2.4.3.1]
  K03479 ST6GALNAC1; alpha-N-acetylgalactosaminide alpha-2,6-sialyltransferase (sialyltransferase 7A) [EC:2.4.3.3]
  K06616 ST6GALNAC2; alpha-N-acetylgalactosaminide alpha-2,6-sialyltransferase (sialyltransferase 7B) [EC:2.4.3.3]
  K03373 ST6GALNAC3; N-acetylgalactosaminide alpha-2,6-sialyltransferase (sialyltransferase 7C) [EC:2.4.3.7]
  K03374 ST6GALNAC4; N-acetylgalactosaminide alpha-2,6-sialyltransferase (sialyltransferase 7D) [EC:2.4.3.7]
  K03375 ST6GALNAC5; N-acetylgalactosaminide alpha-2,6-sialyltransferase (sialyltransferase 7E) [EC:2.4.3.-]
  K03376 ST6GALNAC6; N-acetylgalactosaminide alpha-2,6-sialyltransferase (sialyltransferase 7F) [EC:2.4.3.-]
  K03371 ST8SIA1; alpha-N-acetylneuraminate alpha-2,8-sialyltransferase (sialyltransferase 8A) [EC:2.4.3.8]
  K06612 ST8SIA2; alpha-N-acetyl-neuraminate alpha-2,8-sialyltransferase (sialyltransferase 8B) [EC:2.4.3.-]
  K06613 ST8SIA3; alpha-N-acetyl-neuraminate alpha-2,8-sialyltransferase (sialyltransferase 8C) [EC:2.4.3.-]
  K06614 ST8SIA4; alpha-N-acetyl-neuraminate alpha-2,8-sialyltransferase (sialyltransferase 8D) [EC:2.4.3.-]
  K03369 ST8SIA5; alpha-N-acetyl-neuraminate alpha-2,8-sialyltransferase (sialyltransferase 8E) [EC:2.4.3.-]
  K06615 ST8SIA6; alpha-N-acetyl-neuraminate alpha-2,8-sialyltransferase (sialyltransferase 8F) [EC:2.4.3.-]
Bacterial sialyltransferase
  K12246 neuS, siaD; poly-alpha-2,8 sialosyl sialyltransferase [EC:2.4.-.-]
  K12247 cstII, cstI, cstIII; alpha-2,3/2,8 sialyltransferase [EC:2.4.3.-]
  K00785 lst; N-acetyllactosaminide alpha-2,3-sialyltransferase [EC:2.4.3.6]

Polysaccharide:
Storage polysaccharide
  K00693 GYS; glycogen synthase [EC:2.4.1.11]
  K16150 K16150; glycogen synthase [EC:2.4.1.11]
  K16153 K16153; glycogen phosphorylase/synthase [EC:2.4.1.1 2.4.1.11]
  K00703 glgA; starch synthase [EC:2.4.1.21]
  K16148 glgM; alpha-maltose-1-phosphate synthase [EC:2.4.1.342]
  K00750 GYG1, GYG2; glycogenin [EC:2.4.1.186]
  K13679 WAXY; granule-bound starch synthase [EC:2.4.1.242]
Structural polysaccharide
  K00694 bcsA; cellulose synthase (UDP-forming) [EC:2.4.1.12]
  K10999 CESA; cellulose synthase A [EC:2.4.1.12]
  K20887 CSLC4; xyloglucan glycosyltransferase 4 [EC:2.4.1.-]
  K23869 GALS; galactan beta-1,4-galactosyltransferase [EC:2.4.1.-]
  K00706 E2.4.1.34; 1,3-beta-glucan synthase [EC:2.4.1.34]
  K22832 GAS1; 1,3-beta-glucanosyltransferase GAS1 [EC:2.4.1.-]
  K22833 GAS2; 1,3-beta-glucanosyltransferase GAS2 [EC:2.4.1.-]
  K22834 GAS3; 1,3-beta-glucanosyltransferase GAS3 [EC:2.4.1.-]
  K22835 GAS4; 1,3-beta-glucanosyltransferase GAS4 [EC:2.4.1.-]
  K22836 GAS5; 1,3-beta-glucanosyltransferase GAS5 [EC:2.4.1.-]
  K11000 CALS; callose synthase [EC:2.4.1.-]
  K20855 B3GALT1S; beta-1,3-galactosyltransferase 1/2/3/4/5/7/8 [EC:2.4.1.-]
  K20856 GALT31A, B3GALT6; beta-1,6-galactosyltransferase [EC:2.4.1.-]
  K00786 GALT29A; beta-1,6-galactosyltransferase [EC:2.4.1.-]
  K00749 E2.4.1.183; alpha-1,3-glucan synthase [EC:2.4.1.183]
  K13379 RGP, UTM; reversibly glycosylated polypeptide / UDP-arabinopyranose mutase [EC:2.4.1.- 5.4.99.30]
  K13648 GAUT; alpha-1,4-galacturonosyltransferase [EC:2.4.1.43]
  K20867 GAUT12S; galacturonosyltransferase 12/13/14/15 [EC:2.4.1.-]
  K08238 XXT; xyloglucan 6-xylosyltransferase [EC:2.4.2.39]
  K00770 E2.4.2.24; 1,4-beta-D-xylan synthase [EC:2.4.2.24]
  K20869 IRX9; putative beta-1,4-xylosyltransferase IRX9 [EC:2.4.2.-]
  K20870 IRX10; putative beta-1,4-xylosyltransferase IRX10 [EC:2.4.2.-]
  K20871 IRX14; putative beta-1,4-xylosyltransferase IRX14 [EC:2.4.2.-]
  K11714 RGXT; rhamnogalacturonan II specific xylosyltransferase [EC:2.4.2.-]
  K18789 XGD1; xylogalacturonan beta-1,3-xylosyltransferase [EC:2.4.2.41]
  K20888 MUR3; xyloglucan galactosyltransferase MUR3 [EC:2.4.1.-]
  K20889 IRX7, FRA8, F8H; probable glucuronoxylan glucuronosyltransferase IRX7 [EC:2.4.1.-]
  K13680 CSLA; beta-mannan synthase [EC:2.4.1.32]
  K20923 CSLF; mixed-linked glucan synthase [EC:2.4.1.-]
  K20924 CSLD; cellulose synthase-like protein [EC:2.4.1.-]
  K13682 BMT, WRY; beta-1,2-mannosyltransferase [EC:2.4.1.-]
  K00698 CHS1; chitin synthase [EC:2.4.1.16]
  K14666 nodC; N-acetylglucosaminyltransferase [EC:2.4.1.-]
  K13681 FUT; xyloglucan fucosyltransferase [EC:2.4.1.-]
  K20890 GUX; xylan alpha-glucuronosyltransferase [EC:2.4.1.-]
  K20891 GLCAT14; beta-glucuronosyltransferase [EC:2.4.1.-]
  K20892 RAY1; beta-arabinofuranosyltransferase [EC:2.4.2.-]
  K23200 ARAD; putative arabinosyltransferase [EC:2.4.2.-]
  K20893 PARVUS, GLZ1, GATL1; probable galacturonosyltransferase-like 1 [EC:2.4.1.-]
  K23280 RRT; rhamnogalacturonan I rhamnosyltransferase [EC:2.4.1.351]
  K27841 GFSA, GFSB, GFSC; beta-galactofuranoside beta-1,5-galactofuranosyltransferase [EC:2.4.1.398]
Bacterial polysaccharide (excluding LPS)
  K03814 mtgA; peptidoglycan glycosyltransferase [EC:2.4.99.28]
  K05367 pbpC; penicillin-binding protein 1C [EC:2.4.99.28]
  K05365 mrcB; penicillin-binding protein 1B [EC:2.4.99.28 3.4.16.4]
  K05366 mrcA; penicillin-binding protein 1A [EC:2.4.99.28 3.4.16.4]
  K03693 pbp1b; penicillin-binding protein 1B
  K12555 pbp2A; penicillin-binding protein 2A [EC:2.4.99.28 3.4.16.4]
  K18770 pbpD; penicillin-binding protein 4 [EC:2.4.99.28 3.4.16.4]
  K21464 pbpG; penicillin-binding protein 2D [EC:2.4.99.28 3.4.16.4]
  K12551 sgtA; monofunctional glycosyltransferase [EC:2.4.99.28]
  K04478 sgtB; monofunctional glycosyltransferase [EC:2.4.99.28]
  K03588 ftsW, spoVE, rodA; peptidoglycan glycosyltransferase [EC:2.4.99.28]
  K05837 rodA, mrdB; peptidoglycan glycosyltransferase [EC:2.4.99.28]
  K18100 rhlA; rhamnosyltransferase subunit A [EC:2.4.1.-]
  K18101 rhlB; rhamnosyltransferase subunit B [EC:2.4.1.-]
  K20999 pslF; polysaccharide biosynthesis protein PslF
  K21001 pslH; polysaccharide biosynthesis protein PslH
  K21002 pslI; polysaccharide biosynthesis protein PslI
  K19290 alg8; mannuronan synthase [EC:2.4.1.33]
  K21011 pelF; polysaccharide biosynthesis protein PelF
  K13683 wcaE; putative colanic acid biosynthesis glycosyltransferase WcaE [EC:2.4.-.-]
  K13684 wcaC; putative colanic acid biosynthesis glycosyltransferase WcaC [EC:2.4.-.-]
  K02852 wecG, rffM; UDP-N-acetyl-D-mannosaminouronate:lipid I N-acetyl-D-mannosaminouronosyltransferase [EC:2.4.1.180]
  K12582 wecF, rffT; dTDP-N-acetylfucosamine:lipid II N-acetylfucosaminyltransferase [EC:2.4.1.325]
  K20921 vpsD, epsF; polysaccharide biosynthesis protein VpsD
  K20922 vpsI; polysaccharide biosynthesis protein VpsI
  K25886 vpsK; polysaccharide biosynthesis protein VpsK
  K05946 tagA, tarA; N-acetylglucosaminyldiphosphoundecaprenol N-acetyl-beta-D-mannosaminyltransferase [EC:2.4.1.187]
  K00712 tagE; poly(glycerol-phosphate) alpha-glucosyltransferase [EC:2.4.1.52]
  K02851 wecA, tagO, rfe; UDP-GlcNAc:undecaprenyl-phosphate/decaprenyl-phosphate GlcNAc-1-phosphate transferase [EC:2.7.8.33 2.7.8.35]
  K22710 tarM; poly(ribitol-phosphate) alpha-N-acetylglucosaminyltransferase [EC:2.4.1.70]
  K25669 tarP; poly(ribitiol-phosphate) beta-1,3-N-acetylglucosaminyltransferase [EC:2.4.1.-]
  K22709 tarQ; poly(ribitol-phosphate) beta-glucosyltransferase [EC:2.4.1.53]
  K22708 tarS; poly(ribitol-phosphate) beta-N-acetylglucosaminyltransferase [EC:2.4.1.355]
  K25617 csbB; lipoteichoic acid polyisoprenyl-phosphate beta-N-acetylglucosaminyltransferase [EC:2.4.-.-]
  K25619 yfhO; lipoteichoic acid glycosylation protein
  K25618 gtlA; lipoteichoic acid polyisoprenyl-phosphate galactosyltransferase [EC:2.4.-.-]
  K25620 gtlB; lipoteichoic acid galactosyltransferase
  K25627 K25627; AATGal transferase [EC:2.7.8.-]
  K28014 wbgY; AATGal transferase [EC:2.7.8.-]
  K25650 K25650; teichoic acid beta-1,3-glucosyltransferase [EC:2.4.1.-]
  K25652 K25652; teichoic acid N-acetylgalactosaminyltransferase [EC:2.4.1.-]
  K25653 K25653; teichoic acid N-acetylgalactosaminyltransferase [EC:2.4.1.-]
  K00692 sacB; levansucrase [EC:2.4.1.10]
  K13671 K13671; alpha-1,2-mannosyltransferase [EC:2.4.1.-]
  K14337 mptA; alpha-1,6-mannosyltransferase [EC:2.4.1.-]
  K14339 mptB; alpha-1,6-mannosyltransferase [EC:2.4.1.-]
  K14340 K14340; mannosyltransferase [EC:2.4.1.-]
  K11385 embA; arabinosyltransferase A [EC:2.4.2.-]
  K11386 embB; arabinosyltransferase B [EC:2.4.2.-]
  K11387 embC; arabinosyltransferase C [EC:2.4.2.-]
  K13686 aftA; galactan 5-O-arabinofuranosyltransferase [EC:2.4.2.46]
  K13687 aftB; arabinofuranosyltransferase [EC:2.4.2.-]
  K16647 aftC; arabinofuranan 3-O-arabinosyltransferase [EC:2.4.2.47]
  K16648 aftD; arabinofuranan 3-O-arabinosyltransferase [EC:2.4.2.-]
  K22902 K22902; D-galactosaminyltransferase
  K03669 mdoH; membrane glycosyltransferase [EC:2.4.1.-]
  K13688 chvB, cgs, ndvB; cyclic beta-1,2-glucan glucanotransferase [EC:2.4.1.397]
  K20327 xagB; glycosyltransferase XagB
  K13656 gumD; undecaprenyl-phosphate glucose phosphotransferase [EC:2.7.8.31]
  K13660 gumM; beta-1,4-glucosyltransferase [EC:2.4.1.-]
  K13657 gumH, aceA; alpha-1,3-mannosyltransferase [EC:2.4.1.252]
  K13659 gumK; 2-beta-glucuronyltransferase [EC:2.4.1.264]
  K13658 gumI; beta-1,4-mannosyltransferase [EC:2.4.1.251]
  K13689 cgtA; beta-1,4-N-acetylgalactosaminyltransferase [EC:2.4.1.-]
  K16557 exoA; succinoglycan biosynthesis protein ExoA [EC:2.4.-.-]
  K16558 exoL; succinoglycan biosynthesis protein ExoL [EC:2.-.-.-]
  K16556 exoM; succinoglycan biosynthesis protein ExoM [EC:2.4.-.-]
  K16555 exoO; succinoglycan biosynthesis protein ExoO [EC:2.4.-.-]
  K16564 exoU; succinoglycan biosynthesis protein ExoU [EC:2.4.-.-]
  K16562 exoW; succinoglycan biosynthesis protein ExoW [EC:2.4.-.-]
  K16649 glft1; rhamnopyranosyl-N-acetylglucosaminyl-diphospho-decaprenol beta-1,3/1,4-galactofuranosyltransferase [EC:2.4.1.287]
  K16650 glft2; galactofuranosylgalactofuranosylrhamnosyl-N-acetylglucosaminyl-diphospho-decaprenol beta-1,5/1,6-galactofuranosyltransferase [EC:2.4.1.288]
  K16870 wbbL; N-acetylglucosaminyl-diphospho-decaprenol L-rhamnosyltransferase [EC:2.4.1.289]
  K11936 pgaC, icaA; poly-beta-1,6-N-acetyl-D-glucosamine synthase [EC:2.4.1.-]
  K19423 epsE; glycosyltransferase EpsE [EC:2.4.-.-]
  K19424 epsF; glycosyltransferase EpsF [EC:2.4.-.-]
  K19425 epsH; glycosyltransferase EpsH [EC:2.4.-.-]
  K20926 cap3B; cellobiuronic acid synthase [EC:2.4.1.-]
  K15914 pglA; N,N'-diacetylbacillosaminyl-diphospho-undecaprenol alpha-1,3-N-acetylgalactosaminyltransferase [EC:2.4.1.290]
  K17249 pglH; GalNAc-alpha-(1->4)-GalNAc-alpha-(1->3)-diNAcBac-PP-undecaprenol alpha-1,4-N-acetyl-D-galactosaminyltransferase [EC:2.4.1.292]
  K17250 pglI; GalNAc5-diNAcBac-PP-undecaprenol beta-1,3-glucosyltransferase [EC:2.4.1.293]
  K17248 pglJ; N-acetylgalactosamine-N,N'-diacetylbacillosaminyl-diphospho-undecaprenol 4-alpha-N-acetylgalactosaminyltransferase [EC:2.4.1.291]
  K21369 mggA; mannosylglucosyl-3-phosphoglycerate synthase [EC:2.4.1.270]
  K22908 mggS; mannosylglucosylglycerate synthase [EC:2.4.1.-]
  K26815 manT; MMP alpha-(1->4)-mannosyltransferase [EC:2.4.1.393]
Archaeal polysaccharide
  K29122 aepG; dolichol-phosphate glucuronosyltransferase [EC:2.4.1.-]
Other polysaccharide
  K13690 CMT1; alpha-1,3-mannosyltransferase [EC:2.4.1.-]
  K11702 CXT1; beta-1,2-xylosyltransferase [EC:2.4.2.-]

Others:
Hydrophobic molecule
  K00699 UGT; glucuronosyltransferase [EC:2.4.1.17]
  K22809 IPUT1; inositol phosphorylceramide glucuronosyltransferase 1 [EC:2.4.1.-]
  K11820 UGT74B1; N-hydroxythioamide S-beta-glucosyltransferase [EC:2.4.1.195]
  K13691 SGT1; pathogen-inducible salicylic acid glucosyltransferase [EC:2.4.1.-]
  K13692 IAGLU; UDP-glucose:(indol-3-yl)acetate beta-D-glucosyltransferase [EC:2.4.1.121]
  K05841 E2.4.1.173; sterol 3beta-glucosyltransferase [EC:2.4.1.173]
  K12930 BZ1; anthocyanidin 3-O-glucosyltransferase [EC:2.4.1.115]
  K12933 3GGT; anthocyanidin 3-O-glucoside 2''-O-glucosyltransferase [EC:2.4.1.297]
  K12338 UGT75C1; anthocyanidin 3-O-glucoside 5-O-glucosyltransferase [EC:2.4.1.298]
  K17192 AA7GT; cyanidin 3-O-glucoside 7-O-glucosyltransferase (acyl-glucose) [EC:2.4.1.300]
  K17193 UGT79B1; anthocyanidin 3-O-glucoside 2'''-O-xylosyltransferase [EC:2.4.2.51]
  K12937 UGAT; cyanidin-3-O-glucoside 2''-O-glucuronosyltransferase [EC:2.4.1.254]
  K23261 5GT; cyanidin 3-O-rutinoside 5-O-glucosyltransferase [EC:2.4.1.116]
  K12939 3GT; anthocyanin 3'-O-beta-glucosyltransferase [EC:2.4.1.238]
  K13493 UGT76C1_2; cytokinin-N-glucosyltransferase [EC:2.4.1.-]
  K23452 UGT85A; UDP-glucosyltransferase 85A [EC:2.4.1.-]
  K13496 UGT73C; UDP-glucosyltransferase 73C [EC:2.4.1.-]
  K12356 UGT72E; coniferyl-alcohol glucosyltransferase [EC:2.4.1.111]
  K23260 TOGT1; scopoletin glucosyltransferase [EC:2.4.1.128]
  K13068 BRT1; sinapate 1-glucosyltransferase [EC:2.4.1.120]
  K08237 E2.4.1.218; hydroquinone glucosyltransferase [EC:2.4.1.218]
  K13030 UGT85B1; cyanohydrin beta-glucosyltransferase [EC:2.4.1.85]
  K22706 UGT85A19; (R)-mandelonitrile beta-glucosyltransferase [EC:2.4.1.354]
  K10757 E2.4.1.91; flavonol 3-O-glucosyltransferase [EC:2.4.1.91]
  K08236 E2.4.1.210; limonoid glucosyltransferase [EC:2.4.1.210]
  K14596 crtX; zeaxanthin glucosyltransferase [EC:2.4.1.276]
  K14595 AOG; abscisate beta-glucosyltransferase [EC:2.4.1.263]
  K21370 UBGAT; baicalein 7-O-glucuronosyltransferase [EC:2.4.1.253]
  K21371 UGT75L6, UGTCs2; crocetin glucosyltransferase [EC:2.4.1.271]
  K21372 E2.4.1.286; chalcone 4'-O-glucosyltransferase [EC:2.4.1.286]
  K21373 UGT8, UGT709C2; 7-deoxyloganetic acid glucosyltransferase [EC:2.4.1.323]
  K21374 UGT85A23_24; 7-deoxyloganetin glucosyltransferase [EC:2.4.1.324]
  K23279 UGT84A13; gallate 1-beta-glucosyltransferase [EC:2.4.1.136]
  K23520 UGTPg1; ginsenoside 20-O-glucosyltransferase [EC:2.4.1.363]
  K23521 UGT74AE2; protopanaxadiol-type ginsenoside 3-O-glucosyltransferase [EC:2.4.1.364]
  K23522 UGT94Q2; protopanaxadiol-type ginsenoside-3-O-glucoside 2''-O-glucosyltransferase [EC:2.4.1.365]
  K23523 UGTPg101; ginsenoside F1 6-O-glucosyltransferase [EC:2.4.1.366]
  K23524 UGTPg100; ginsenoside 6-O-glucosyltransferase [EC:2.4.1.367]
  K23525 UGT73C10_11; oleanolate 3-O-glucosyltransferase [EC:2.4.1.368]
Quality control
  K11718 HUGT; UDP-glucose:glycoprotein glucosyltransferase [EC:2.4.1.-]
Trehalose
  K00697 otsA; trehalose 6-phosphate synthase [EC:2.4.1.15 2.4.1.347]
  K16055 TPS; trehalose 6-phosphate synthase/phosphatase [EC:2.4.1.15 3.1.3.12]
Glycosylglycerate
  K13693 gpgS; glucosyl-3-phosphoglycerate synthase [EC:2.4.1.266]
  K05947 E2.4.1.217; mannosyl-3-phosphoglycerate synthase [EC:2.4.1.217]
Other glycosyltransferases
  K03867 BGLUT; UDP-glucose:tetrahydrobiopterin glucosyltransferase [EC:2.4.1.-]
  K00695 SUS; sucrose synthase [EC:2.4.1.13]
  K22845 PGT1; phlorizin synthase [EC:2.4.1.357]
  K09660 MPDU1; mannose-P-dolichol utilization defect 1
  K24553 DPY19L, DPY-19; tryptophan C-mannosyltransferase [EC:2.4.1.401]
  K16697 tuaC; teichuronic acid biosynthesis glycosyltransferase TuaC [EC:2.4.-.-]
  K16698 tuaG; teichuronic acid biosynthesis glycosyltransferase TuaG [EC:2.4.-.-]
  K16699 tuaH; teichuronic acid biosynthesis glycosyltransferase TuaH [EC:2.4.-.-]
  K16700 amsB, cpsE; amylovoran/stewartan biosynthesis glycosyltransferase AmsB/CpsE [EC:2.4.-.-]
  K16701 amsD; amylovoran biosynthesis glycosyltransferase AmsD [EC:2.4.-.-]
  K16702 amsE; amylovoran biosynthesis glycosyltransferase AmsE [EC:2.4.-.-]
  K16703 wcaL, amsK, cpsK; colanic acid/amylovoran/stewartan biosynthesis glycosyltransferase WcaL/AmsK/CpsK [EC:2.4.-.-]
  K22707 sdnJ; sordaricin 6-deoxyaltrosyltransferase [EC:2.4.1.353]

Unclassified:
Sulfotransferases
  K01022 CHST1; keratan sulfate 6-sulfotransferase 1 [EC:2.8.2.21]
  K04745 CHST2; carbohydrate 6-sulfotransferase 2 [EC:2.8.2.-]
  K01020 CHST3; chondroitin 6-sulfotransferase 3 [EC:2.8.2.17]
  K04746 CHST4; carbohydrate 6-sulfotransferase 4 [EC:2.8.2.-]
  K09670 CHST5; carbohydrate 6-sulfotransferase 5 [EC:2.8.2.-]
  K09671 CHST6; carbohydrate 6-sulfotransferase 6 [EC:2.8.2.-]
  K04743 CHST7; chondroitin 6-sulfotransferase 7 [EC:2.8.2.17]
  K09672 CHST8; carbohydrate 4-sulfotransferase 8 [EC:2.8.2.-]
  K09673 CHST9; carbohydrate 4-sulfotransferase 9 [EC:2.8.2.-]
  K09674 CHST10; carbohydrate 3-sulfotransferase 10 [EC:2.8.2.-]
  K01017 CHST11; chondroitin 4-sulfotransferase 11 [EC:2.8.2.5]
  K04742 CHST12; chondroitin 4-sulfotransferase 12 [EC:2.8.2.5]
  K07779 CHST13; chondroitin 4-sulfotransferase 13 [EC:2.8.2.5]
  K08106 CHST15; N-acetylgalactosamine 4-sulfate 6-O-sulfotransferase [EC:2.8.2.33]
  K01019 GAL3ST1; galactosylceramide sulfotransferase [EC:2.8.2.11]
  K09675 GAL3ST2; galactose-3-O-sulfotransferase 2 [EC:2.8.2.-]
  K09676 GAL3ST3; galactose-3-O-sulfotransferase 3 [EC:2.8.2.-]
  K09677 GAL3ST4; galactose-3-O-sulfotransferase 4 [EC:2.8.2.-]
  K02513 HS2ST1; heparan sulfate 2-O-sulfotransferase HS2ST1 [EC:2.8.2.-]
  K01024 HS3ST1; [heparan sulfate]-glucosamine 3-sulfotransferase 1 [EC:2.8.2.23]
  K07808 HS3ST2; [heparan sulfate]-glucosamine 3-sulfotransferase 2 [EC:2.8.2.29]
  K07809 HS3ST3; [heparan sulfate]-glucosamine 3-sulfotransferase 3 [EC:2.8.2.30]
  K09678 HS3ST4; [heparan sulfate]-glucosamine 3-sulfotransferase 4 [EC:2.8.2.-]
  K08104 HS3ST5; [heparan sulfate]-glucosamine 3-sulfotransferase 5 [EC:2.8.2.23]
  K09679 HS3ST6; [heparan sulfate]-glucosamine 3-sulfotransferase 6 [EC:2.8.2.-]
  K02514 HS6ST1; heparan sulfate 6-O-sulfotransferase HS6ST1 [EC:2.8.2.-]
  K08102 HS6ST2; heparan sulfate 6-O-sulfotransferase HS6ST2 [EC:2.8.2.-]
  K08103 HS6ST3; heparan sulfate 6-O-sulfotransferase HS6ST3 [EC:2.8.2.-]
  K02576 NDST1; heparan sulfate N-deacetylase/N-sulfotransferase NDST1 [EC:3.5.1.- 2.8.2.8]
  K02577 NDST2; heparan sulfate N-deacetylase/N-sulfotransferase NDST2 [EC:3.5.1.- 2.8.2.8]
  K02578 NDST3; heparan sulfate N-deacetylase/N-sulfotransferase NDST3 [EC:3.5.1.- 2.8.2.8]
  K02579 NDST4; heparan sulfate N-deacetylase/N-sulfotransferase NDST4 [EC:3.5.1.- 2.8.2.8]
  K03193 UST; dermatan/chondrotin sulfate uronyl 2-O-sulfotransferase UST [EC:2.8.2.-]
  K08105 D4ST1; dermatan 4-sulfotransferase 1 [EC:2.8.2.35]
